Pathway: menaquinone biosynthesis
Organism: Pelodictyon phaeoclathratiforme (strain DSM 5477 / BU-1)

Class: Quinol/quinone metabolism

Member: 2-succinyl-5-enolpyruvyl-6-hydroxy-3-cyclohexene-1-carboxylate synthase, gene menD (Ppha_2423), UniProt B4SET5, EC 2.2.1.9
  isochorismate + 2-oxoglutarate + H(+) = 5-enolpyruvoyl-6-hydroxy-2-succinyl-cyclohex-3-ene-1-carboxylate + CO2 [RHEA:25593]
  Cofactors: Mg(2+), Mn(2+), thiamine diphosphate
  Function: Catalyzes the thiamine diphosphate-dependent decarboxylation of 2-oxoglutarate and the subsequent addition of the resulting succinic semialdehyde-thiamine pyrophosphate anion to isochorismate to yield 2-succinyl-5-enolpyruvyl-6-hydroxy-3-cyclohexene-1-carboxylate (SEPHCHC).
  Evidence for the pathway: by sequence model
